Organism: Bacillus cereus (strain ATCC 10987 / NRS 248)

Member: Glycerol-3-phosphate dehydrogenase [NAD(P)+], gene gpsA (BCE_1632), UniProt P61737, EC 1.1.1.94
  dihydroxyacetone phosphate + NADH + H(+) => sn-glycerol 3-phosphate + NAD(+) [RHEA:11092]
  dihydroxyacetone phosphate + NADPH + H(+) => sn-glycerol 3-phosphate + NADP(+) [RHEA:11096]
  Location: Cytoplasm
  Function: Catalyzes the reduction of the glycolytic intermediate dihydroxyacetone phosphate (DHAP) to sn-glycerol 3-phosphate (G3P), the key precursor for phospholipid synthesis.
  Evidence for the pathway: by sequence model
Member: Heptaprenylglyceryl phosphate synthase, gene pcrB (BCE_0333), UniProt Q73EM5, EC 2.5.1.n9
  sn-glycerol 1-phosphate + all-trans-heptaprenyl diphosphate = 3-heptaprenyl-sn-glycero-1-phosphate + diphosphate [RHEA:33495]
  Cofactors: Mg(2+)
  Function: Prenyltransferase that catalyzes in vivo the transfer of the heptaprenyl moiety of heptaprenyl pyrophosphate (HepPP; 35 carbon atoms) to the C3 hydroxyl of sn-glycerol-1-phosphate (G1P), producing heptaprenylglyceryl phosphate (HepGP). This reaction is an ether-bond-formation step in the biosynthesis of archaea-type G1P-based membrane lipids found in Bacillales.
  Evidence for the pathway: by sequence model

Pathway: glycerophospholipid metabolism (membrane lipid metabolism) in Bacillus cereus (strain ATCC 10987 / NRS 248).
